EC 7.2.2.9: P-type Cu2+ transporter (BRENDA) (part 2 of 5)
Specific activity in Homo sapiens: biochemical and structural characteristics of human copper-ATPase, unique sequence motifs in regulating ATP7A and ATP7B activity and trafficking, transmembrane organization and catalytic cycle, sequence and predicted folding of transmembrane portion, metal binding pockets of N-terminal domain and ATP-binding domain [Lutsenko 2007]; biochemical and structural characteristics of human copper-ATPases, unique sequence motifs in regulating ATP7A and ATP7B activity and trafficking, dual role of copper-transporting ATPase ATP7B in hepatocyte, transmembrane organization and catalytic cycle, sequence and predicted folding of transmembrane portion, metal-binding pockets of N-terminal domain and ATP-binding domain [Lutsenko 2007]; structural features and major functional domains of human copper-ATPases shown, transport mechanism and regulation of catalytic activity, localization and trafficking in polarized cells, role metal-binding subdomains, comparison with orthologs from other species [Lutsenko 2008]; structural features and major functional domains of human copper-ATPases, transport mechanism and regulation of catalytic activity, localization and trafficking in polarized cells, role metal-binding subdomains, comparison with orthologs from other species [Lutsenko 2008]; effect of hormone treatment on expression analyzed by Western blot, indirect immunocytochemistry and real-time PCR, copper transport and accumulation, insulin and oestrogen increase ATP7A mRNA and protein levels and alter the localization of ATP7A towards the basolateral membrane in a copper-independent manner, insulin and oestrogen increase the transport of copper across basolateral membrane, model of insulin and oestrogen effect on ATP7A and ATP7B in the placenta [Hardman 2007]; effect of hormone treatment on expression analyzed by Western blot, indirect immunocytochemistry and real-time PCR, copper transport and accumulation, levels of ATP7B decreased in response to insulin, protein shown to localize in a tight perinuclear region, corresponding decrease in copper efflux across the apical membrane, model of insulin and oestrogen effect on ATP7A and ATP7B in the human placenta [Hardman 2007]; analysis of ATP7B at the cell surface by expression studies in intact cells, presence of ATP7B at the plasma membrane shown by electron microscopy, freeze-fracture experiments and surface luminescence measurements, delivery to the plasma membrane of oocytes unaffected by deletion of the N-terminal copper-binding domain or the inactivating mutation of catalytic Asp1027, surface targeting decreased for ATP7B variants with mutations in the ATP-binding site or in the copper-binding site, ligand-stabilized conformations important for ATP7B trafficking [Loerinczi 2008]
Specific activity in Homo sapiens: immunocytochemistry experiments, co-localization studies performed, consequences of ATP7B inactivation in knock-out mice analyzed, studies on Wilson disease causing mutation H1069Q summarized [Bartee 2007]; discussion on identification of copper transporters ATP7A and ATP7B as platinum drug transporters, structural, functional and mechanistic aspects summarized, future research directions improving efficacy of platinum-based-based drugs in cancer chemotherapy through modulation of their transporter activities summarized [Kuo 2007]; histoculture drug response assay for prediction of drug sensitivity of clinical cancers applied, ATP7A expression shown to enhance efflux rates of doxorubicin and 7-ethyl-10-hydroxy-camptothecin (SN-38) from cells, increased uptake of 7-ethyl-10-hydroxy-camptothecin in membrane vesicles indicated, ATP7A-expressing colon cancer cells shown to be more resistant to 7-ethyl-10-hydroxy-camptothecin than ATP7A-negative cells [Owatari 2007]; microscopy and cell fractionation studies applied to study cellular distribution of ATP7B, profile of radio-labelled copper excretion into the bile measured, evidence of copper excretion by transcytosis across the hepatocyte and by paracellular transport throughout the tight junctions discussed [Hernandez 2008]; 11 missense variants of ATP7B identified in Wilson disease patients analyzed by capacity of functional complementation of a yeast mutant strain disrupted by the ATP7B gene ortholog CCC2, solution structures and homology of ATP7B domains used to predict effects of each variant [Hsi 2008]; molecular mechanisms of ATP7A and ATP7B function and the effects of disease-causing mutations, genotype-phenotype correlations in the development of Menke disease and Wilson disease [de Bie 2007]; ATP-dependent accumulation of cisplatin indicated, cisplatin shown to induce acyl-phosphorylation of ATP7B but at slower rate than copper, Vmax value for cisplatin shown to be nearly 28fold lower than that for copper [Safaei 2008]; 0.081 µmol/min/mg (partially purifed recombinant ATP7B in microsomes, copper-dependent, steady-state ATPase, 37°C, pH 6.0, in presence of copper and copper chelator) [Pilankatta 2009]; 0.112 µmol/min/mg (partially purifed recombinant ATP7B in microsomes, copper-dependent, steady-state ATPase, 37°C, pH 6.0 in presence of copper) [Pilankatta 2009]
Function in Homo sapiens: mutation of ATP7A is involved in Menkes disease, a severe infantile-onset neurodegenerative disorder [Kennerson 2010, Collins 2009]; metabolism (gene regulation of ATP7A by iron deprivation) [Collins 2009]; ATP7B overexpression transfers a stable, positive selection advantage to MSCs in a high copper environment [Sauer 2010]; in humans, mutations in the ATP7A and ATP7B genes cause improper function of these copper(I)-ATPases, leading to severe inheritable diseases that involve dysfunctional copper homeostasis, named Menkes and Wilson diseases, respectively [Banci 2009]; physiological function (ATP7A and ATP7B are two human P1B-type ATPases that have a crucial role in maintaining copper(I) homeostasis) [Banci 2009]; mutations in ATP7B cause the Wilson disase, an autosomal recessive disorder [Luoma 2010]; physiological function (transport of copper by ATP7B from the trans-Golgi of hepatocytes into apical membrane-trafficked vesicles for excretion in the bile is the major means of copper elimination from the body) [Luoma 2010]; specific serine residues in ATP7A regulates its sub-cellular localization and hence function and will facilitate identification of the kinases and signaling pathways involved in regulating this pivotal copper transporter. C-terminal MNK phosphorylation is essential for copper-responsive trafficking [Veldhuis 2009b]; physiological function (Menkes copper-translocating P-type ATPase, ATP7A, is a critical copper transport protein functioning in systemic copper absorption and supply of copper to cuproenzymes in the secretory pathway. Mutations in ATP7A can lead to the usually lethal Menkes disease. ATP7A function is regulated by copper-responsive trafficking between the trans-Golgi Network and the plasma membrane) [Veldhuis 2009b]; metabolism (the catalytic cycle of ATP7A/7B is coupled to their intracellular trafficking, and these activities endow them with the biosynthetic and homeostatic functions that underlie the diverse range of physiological processes that depend upon their activities) [La Fontaine 2010]; mutations of ATP7A and ATP7B lead to the inherited disorders of Cu metabolism, Menkes and Wilson diseases. Disruption of ATP7B-mediated Cu export from liver hepatocytes into bile, and consequently liver and brain Cu accumulation. Elevation of Cu in vascular endothelial cells of the brains of MD patients indicates a role for this ATPase in Cu transport across the blood-brain barrier. ATP7A and ATP7B mediate resistance to anticancer drugs such as cis-diaminedichloroplatinum (II), i.e. cisplatin, by sequestration within intracellular compartments and potentially within the MBDs. Increased ATP7A/7B expression in a variety of clinical cancers and poorer survival rates following cisplatin-based chemotherapy, and between ATP7A upregulation and cancer metastasis [La Fontaine 2010]
Function in Homo sapiens: physiological function (ATP7A and ATP7B are two key proteins that regulate the Cu status of the body. They transport Cu across cellular membranes for biosynthetic and protective functions, enabling Cu to fulfill its role as a catalytic and structural cofactor for many essential enzymes, and to prevent a toxic build-up of Cu inside cells. A variety of regulatory mechanisms operate at transcriptional and post-translational levels to ensure adequate Cu supplies for both physiological and pathophysiological processes. ATP7B transports Cu across the apical surface implicating it as the major means of Cu secretion into milk during lactation. Both Cu-ATPases are expressed in the intestine and kidney and appear to have distinct but complementary functional roles. ATP7A is essential for dietary Cu absorption and mediates Cu transfer across the basolateral membrane of intestinal enterocytes into the portal circulation. ATP7B mayfine-tune intestinal Cu absorption, either via Cu excretion from the apical surface of enterocytes, and/or through vesicular sequestration of excess Cu in enterocytes that are regularly lost by shedding. In the kidney, ATP7A mediates Cu transport across the basolateral membrane for reabsorption into the blood and protection against Cu overload. Hence, ATP7A has a house-keeping role maintaining renal Cu homeostasis. ATP7B, which did not redistribute in response to Cu, more likely has a role in fine-tuning intracellular Cu balance through Cu storage in intracellular compartments) [La Fontaine 2010]; physiological function (ATP7B is a P-type ATPase required for copper homeostasis and related to Wilson disease of humans) [Pilankatta 2009]; physiological function (ATP7B is essential for human copper homeostasis and normal liver function) [LeShane 2010]; malfunction (mutations in the gene encoding ATP7B cause copper toxicity (Wilson disease) by altering enzyme trafficking and stability) [Braiterman 2011]; malfunction (Wilson disease is caused by mutations in the Cu-transporting ATPase ATP7B) [Dmitriev 2011]; malfunction (inactivation of ATP7A results in the neurodegenerative disorder Menkes disease) [Barry 2011]
Expression in Homo sapiens: up-regulated (iron deprivation induces all three splicing variants 5-7fold) [Collins 2009]
Localisation in Homo sapiens: endosome (mainly localized in the late endosomes in both the steady and copper-loaded states. ATP7B translocates copper from the cytosol to the late endosomal lumen, thus participating in biliary copper excretion via lysosomes) [Harada 2000]; in nonlactating breast epithelial cells the enzyme has a predominantly perinuclear distribution, in lactating breast tissue the enzyme appears as a granular, diffuse pattern that extends beyond the perinuclear region of the cell in both alveoli. Relocalization of the enzyme is a physiological process, which may be mediated by copper levels in the breast or by hormones and other events taking place during lactation [Ackland 1999]; Golgi trans face [Fatemi 2002, Lutsenko 2002, Lutsenko 2007, Bartee 2007]; plasma membrane (of both hepatocytes and epithelial cells) [Fanni 2005]; pericanalicular vesicle (in HepG2 cells, elevated copper levels stimulates trafficking of ATP7B to pericanalicular vesicles. Mutations of an endocytic retrieval signal in ATP7B cause the protein to constitutively localize to vesicles and not to plasma membrane. The vesicular compartment is the final trafficking destination for ATP7B) [Cater 2006]; cytoplasm (within ARPE-19 cell the Wilson disease protein shows a perinuclear and cytoplasmic distribution) [Krajacic 2006]; perinuclear space (within ARPE-19 cell the Wilson disease protein shows a perinuclear and cytoplasmic distribution) [Krajacic 2006]; membrane (ATP7A protein levels are increased in brush-border and basolateral membrane vesicles isolated from iron-defiocient rats) [Ravia 2005]; insulin-responsive compartment (ATP7B interaction with p62 is a key component of the copper-induced trafficking pathway that delivers ATP7B to subapical vesicles of hepatocytes for the removal of excess copper into bile) [Lim 2006b]; Golgi trans face (trafficking from the trans-Golgi network to endocytic vesicles in response to various signals) [Lutsenko 2007]; membrane (trafficking in polarized cells) [Lutsenko 2008]; membrane (trafficking in polarized cells summarized) [Lutsenko 2008]; membrane [Hardman 2007, Kuo 2007, Safaei 2008, Braiterman 2009, Veldhuis 2009a, Ahmed 2009, Ke 2008, Zhang 2009, Barnes 2009]; membrane (basolateral membrane) [Hardman 2007]; membrane (targeting to plasma membrane shown, wild-type and recombinant protein) [Loerinczi 2008]; Golgi trans face (important role of Golgi network for ATP7A-related multidrug resistance) [Owatari 2007]; Golgi trans face (copper excess shown to provoke massive download of ATP7B retained in the Golgi network into the bile canalicular membrane) [Hernandez 2008]
Localisation in Homo sapiens: mechanisms for copper-ATPase trafficking, detailed overview [Veldhuis 2009a]; microsome [Ahmed 2009, Pilankatta 2009]; membrane (ATP7B is a transmembrane protein) [Leonhardt 2009]; intracellular localization of ATP7A in various tissues is not affected by Cu exposure [Ke 2008]; cytosol (97 kDa variant) [Collins 2009]; immunohistochemic localization analysis, overview [Collins 2009]; nucleus (64 kDa variant) [Collins 2009]; plasma membrane (97 kDa variant) [Collins 2009]; trans-Golgi network [Collins 2009]; Golgi membrane [Veldhuis 2009b]; Golgi membrane (ATP7A is found in the trans-Golgi network) [La Fontaine 2010]; melanosome (ATP7A) [La Fontaine 2010]; secretory granule (ATP7A) [La Fontaine 2010]; membrane (ATP7B is a 165-kDa protein with eight transmembrane segments and most of the soluble parts exposed to the cytosol) [LeShane 2010]; Golgi apparatus (the enzyme exhibits a tight Golgi pattern in low copper) [Braiterman 2011]; vesicle (the enzyme redistributes from Golgi apparatus into vesicles in high copper conditions) [Braiterman 2011]; Golgi apparatus (trans-Golgi network) [Dmitriev 2011]
Source tissue in Homo sapiens: brain [Vulpe 1993, Petrukhin 1994]; fibroblast (fibroblasts from the female Menkes translocation patient show no detectable expression of the transcript, five additional fibroblast lines from unrelated Menkes patients show alterations in the expression of this gene) [Vulpe 1993]; heart [Vulpe 1993, Ke 2008]; kidney [Vulpe 1993, Petrukhin 1994, Barnes 2009]; liver (little or no activity) [Vulpe 1993]; lung [Vulpe 1993]; pancreas [Vulpe 1993]; placenta [Vulpe 1993, Petrukhin 1994, Hardman 2007, Veldhuis 2009a]; breast (expression is greater in lactating tissue than in nonlactating tissue, detected in luminal epithelial cells of the alveoli and ducts but not in myoepithelial cells) [Ackland 1999]; all tissues except liver [Voskoboinik 2002]; hepatoma cell (Hep3B) [Vanderwerf 2001]; bile duct (ATP7B is expressed in bile duct epithelial cells, where it may mediate copper secretion into bile fluid) [Sugeno 2004]; hepatocellular carcinoma cell (the overexpression of ATP7B in hepatocellular carcinoma might be associated with unfavorable clinical outcome in patients treated with cisplantin-based chemotherapy) [Sugeno 2004]; no ATP7B expression in normal hepatic cells [Sugeno 2004]; skin fibroblast (overexpressing ATP7A or ATP7B) [Lim 2006a]; hepatocyte (ATP7B is observed close to the plasma membrane, both at the sinusoidal and at the biliary pole) [Fanni 2005]; liver [Fanni 2005, Ke 2008, LeShane 2010, Braiterman 2011]; Hep-G2 cell [Cater 2006, Bartee 2007, Barnes 2009]; ARPE-19 cell [Krajacic 2006]; retina [Krajacic 2006]; retinal pigment epithelium [Krajacic 2006]; duodenum (ATP7A is present on apical domains of duodenal enterocytes in control rats and on brush-border and basolateral membrane domains in iron-deprived rats) [Ravia 2005]; hepatocyte (ATP7B interaction with p62 is a key component of the copper-induced trafficking pathway that delivers ATP7B to subapical vesicles of hepatocytes for the removal of excess copper into bile) [Lim 2006b]; skin fibroblast [Lim 2006b]; cytotrophoblast (Menkes disease protein, i.e. ATP7A) [Hardman 2004]; placenta (Menkes disease protein, i.e. ATP7A is present in the syncytiotrophoblast, cytotrophoblast and the fetal vascular endothelial cells. Placental level does not change across pregancy) [Hardman 2004]; placenta (Wilson disease protein is present only in the syncytiotrophoblast) [Hardman 2004]; syncytiotrophoblast (Menkes disease protein, i.e. ATP7A is present in the syncytiotrophoblast, cytotrophoblast and the fetal vascular endothelial cells) [Hardman 2004]
Source tissue in Homo sapiens: syncytiotrophoblast (Wilson disease protein is present only in the syncytiotrophoblast) [Hardman 2004]; vascular endothelial cell (fetal. Menkes disease protein, i.e. ATP7A) [Hardman 2004]; Caco-2 cell (model for the ATP7A trafficking in enterocytes) [Lutsenko 2008]; Hep-G2 cell (localization of ATP7B in polarized hepatocytes) [Lutsenko 2008]; JEG-3 cell [Hardman 2007]; syncytiotrophoblast [Hardman 2007]; oocyte (heterologous expression into Xenopus laevis) [Loerinczi 2008]; colonic cancer cell (ATP7A shown to be expressed in 23.5% of clinical colon cancer specimens but not in the adjacent normal epithelium) [Owatari 2007]; fibroblast (isolated from Menkes disease patients, transfection with ATP7A) [Owatari 2007]; bile canaliculus (cellular distribution of ATP7B, stable ATP7B pool localized to the tight junctions that seal the bile canaliculi shown) [Hernandez 2008]; liver (copper excretion into the bile) [Hernandez 2008]; hepatocyte (copper-induced relocalization summarized in) [de Bie 2007]; liver (ATPB7 predominantly) [Braiterman 2009]; enterocyte [Veldhuis 2009a]; fibroblast [Veldhuis 2009a, Kennerson 2010]; hippocampus [Veldhuis 2009a]; mammary gland [Veldhuis 2009a]; neuron (hippocampal, neuronal MNK trafficking may occur independently of its catalytic cycle) [Veldhuis 2009a]; BHY cell [Ahmed 2009]; HSC-3 cell [Ahmed 2009]; oral squamous cell carcinoma cell [Ahmed 2009]; Hep-G2 cell (trafficking of ATP7B in Hep-G2 cells is not regulated by cis-diamminedichloroplatinum, DDP, while Huh7 cells show a biphasic response with a sharp 50% decrease in cell survival) [Leonhardt 2009]; hepatocyte (primary, ATP7B is highly expressed in hepatocytes) [Leonhardt 2009]; Huh-7 cell [Leonhardt 2009]; expression levels of ATP7A and other Cu homeostasis proteins are not significantly affected by Cu exposure [Ke 2008]; carcinoma cell [Zhang 2009]; enterocyte (ATP7A) [Zhang 2009]; hepatocyte [Zhang 2009, La Fontaine 2010]; intestine (high levels of ATP7A) [Zhang 2009]; kidney (high levels of ATP7B) [Zhang 2009]; liver (high levels of ATP7B) [Zhang 2009]; when the copper concentration in the hepatocyte increases, ATP7B relocates to the canalicular compartment and excretes excess copper to the bile, intestinal ATPA7 exports the absorbed copper from the enterocytes into the blood stream to supply the copper for the systemic need in a process that involves trafficking of he transporter towards the basolateral membrane [Zhang 2009]; HEK-293 cell (ATP7A and ATP7B) [Barnes 2009]
Source tissue in Homo sapiens: hepatocyte (primary and cultured) [Barnes 2009]; kidney (ATP7A and ATP7B) [Barnes 2009]; liver (ATP7A and ATP7B) [Barnes 2009]; Caco-2 cell [Collins 2009]; intestinal epithelium [Collins 2009]; intestine [Collins 2009]; brain (ATP7A is widely expressed throughout the CNS) [La Fontaine 2010]; intestine (ATP7A and ATP7B) [La Fontaine 2010]; kidney (ATP7A and ATP7B are co-expressed in proximal and distal epithelial cells) [La Fontaine 2010]; liver (ATP7A) [La Fontaine 2010]
Post-translational modification in Homo sapiens: phosphoprotein (two phosphorilation sites, phosphorilation is induced by copper) [Lutsenko 2002, Vanderwerf 2001]; phosphoprotein (both MNK and WND are phosphorylated on serine residues, indicating a key role for one or more serine/threonine kinases for regulation of their trafficking and possibly function) [Veldhuis 2009a]; phosphoprotein (cisplatin, i.e. cis-diamminedichloroplatinum or DDP, stimulates catalytic phosphorylation of ATP7B) [Leonhardt 2009]; ATP7B in Hep-G2 and HEK-293 cells differ in size, but not in post-translational modifications [Barnes 2009]; phosphoprotein (ATP7B is phosphorylated in HEK-293 and Hep-G2 cells, overview) [Barnes 2009]; phosphoprotein (copper stimulates both trafficking and phosphorylation of ATP7A, identification of twenty in vivo phosphorylation sites in the human ATP7A, all clustered within the N- and C-terminal cytosolic domains, eight sites are copper-responsive and hence candidates for regulating copper-responsive trafficking or catalytic activity. A constitutively phosphorylated site is Ser1432, a copper-responsive phosphorylation site Ser1469. Other C-terminal phosphorylation sites are serine residues 1463, 1466, 1469, 1473, 1476 and 1480, C- and N-termninal phosphorylation sites, overview) [Veldhuis 2009b]; phosphoprotein (ATP7B phosphorylation with ATP occurs with diphasic kinetics and is totally copper-dependent) [Pilankatta 2009]; phosphoprotein [Barry 2011]
Variants in Homo sapiens: D1230A (retains 21% of the activity compared to wild type) [Voskoboinik 2003]; DD1219/1220AA (retains 80% of the activity compared to wild type) [Voskoboinik 2003]; H1086Q (retains 20% of the activity compared to wild type) [Voskoboinik 2003]; K1097A (retains 91% of the activity compared to wild type) [Voskoboinik 2003]; K1233M (retains 17% of the activity compared to wild type) [Voskoboinik 2003]; N1366A (inactive) [Voskoboinik 2003]; R1208G (retains the activity of the wild type) [Voskoboinik 2003]; D1027A (inactivating mutation of catalytic Asp1027, surface targeting) [Loerinczi 2008]; E1064K (located in the ATP-binding domain, marked impairment in copper transport function, identified as disease-causing mutation) [Hsi 2008]; L1083F (partial complementation at 30°C, severe deficit at 37°C observed, marked impairment in copper transport function found, identified as disease-causing mutation) [Hsi 2008]; M1169V (partial complementation at 30°C and 37°C observed, partial reduction in ATP7B function´´, identified as disease-causing mutation) [Hsi 2008]; V1106D (located in the ATP-binding domain, marked impairment in copper transport function, identified as disease-causing mutation) [Hsi 2008]; effects of Wilson disease-causing missense mutations on function and regulation of ATP7B, correlation between genetic defects with molecular functions of ATP7A and ATP7B and with clinical expression of these disorders [de Bie 2007]; CPA mutant analyzed, transmembrane transport function disabled by conversion of the transmembrane metal binding CPC motif to CPA [Safaei 2008]; D40A (site-directed mutagenesis, inactive mutant) [Braiterman 2009]; E45A (site-directed mutagenesis, inactive mutant) [Braiterman 2009]; F37A (site-directed mutagenesis, the mutant is partially copper-responsive) [Braiterman 2009]; F39A (site-directed mutagenesis, inactive mutant) [Braiterman 2009]; F39W (site-directed mutagenesis, inactive mutant) [Braiterman 2009]; G43A (site-directed mutagenesis, inactive mutant) [Braiterman 2009]; construction of a truncated version of ATPB7 lacking the first 33 amino acids, the mutant behaves like the full-length enzyme [Braiterman 2009]; N41A (site-directed mutagenesis, the mutant is partially copper-responsive) [Braiterman 2009]; N41S (site-directed mutagenesis, the mutant is partially copper-responsive) [Braiterman 2009]; V42A (site-directed mutagenesis, inactive mutant) [Braiterman 2009]; Y44A (site-directed mutagenesis, inactive mutant) [Braiterman 2009]

References:
[Vulpe 1993] Vulpe, C.; Levinson, B.; Whitney, S.; Packman, S.; Gitschier, J. Isolation of a candidate gene for Menkes disease and evidence that it encodes a copper-transporting ATPase (1993), Nature, 3, 7-13.
[Petrukhin 1994] Petrukhin, K.; Lutsenko, S.; Chernov, I.; Ross, B.M.; Kaplan, J.H.; Giliam, T.C. Characterization of the Wilson disease gene encoding a P-type copper transporting ATPase: genomic organization, alternative splicing, and structural function predictions (1994), Hum. Mol. Genet., 3, 1647-1656.
[Harada 2000] Harada, M.; Sakisaka, S.; Kawaguchi, T.; Kimura, R.; Taniguchi, E.; Koga, H.; Hanada, S.; Baba, S.; Furuta, K.; Kumashiro, R.; Sugiyama, T.; Sata, M. Copper does not alter the intracellular distribution of ATP7B, a copper-transporting ATPase (2000), Biochem. Biophys. Res. Commun., 275, 871-876.
[Ackland 1999] Ackland, M.L.; Anikijenko, P.; Michalczyk, A.; Mercer, J.F.B. Expression of Menkes copper-transporting ATPase, MNK, in lactating human breast: possible role in copper transport into milk (1999), J. Histochem. Cytochem., 47, 1553-1561.
[Voskoboinik 2003] Voskoboinik, I.; Mar, J.; Camakaris, J. Mutational analysis of the Menkes copper P-type ATPase (ATP7A) (2003), Biochem. Biophys. Res. Commun., 301, 488-494.
[Fatemi 2002] Fatemi, N.; Sarkar, B. Structural and functional insights of Wilson disease copper-transporting ATPase (2002), J. Bioenerg. Biomembr., 34, 339-349.
[Lutsenko 2002] Lutsenko, S.; Efremov, R.G.; Tsivkovskii, R.; Walker, J.M. Human copper-transporting ATPase ATP7B (the Wilson's disease protein): biochemical properties and regulation (2002), J. Bioenerg. Biomembr., 34, 351-362.
[Voskoboinik 2002] Voskoboinik, I.; Camakaris, J. Menkes copper-translocating P-type ATPase (ATP7A): Biochemical and cell biology properties, and role in Menkes disease (2002), J. Bioenerg. Biomembr., 34, 363-371.
[Vanderwerf 2001] Vanderwerf, S.M.; Cooper, M.J.; Stetsenko, I.V.; Lutsenko, S. Copper specifically regulates intracellular phosphorylation of the Wilson's disease protein, a human copper-transporting ATPase (2001), J. Biol. Chem., 276, 36289-36294.
[Sugeno 2004] Sugeno, H.; Takebayashi, Y.; Higashimoto, M.; Ogura, Y.; Shibukawa, G.; Kanzaki, A.; Terada, K.; Sugiyama, T.; Watanabe, K.; Katoh, R.; Nitta, Y.; Fukushima, T.; Koyama, Y.; Inoue, N.; Sekikawa, K.; Ogawa, K.; Sato, Y.; Takenoshita, S. Expression of copper-transporting P-type adenosine triphosphatase (ATP7B) in human hepatocellular carcinoma (2004), Anticancer Res., 24, 1045-1048.
[Lim 2006a] Lim, C.M.; Cater, M.A.; Mercer, J.F.; La Fontaine, S. Copper-dependent interaction of glutaredoxin with the N termini of the copper-ATPases (ATP7A and ATP7B) defective in Menkes and Wilson diseases (2006), Biochem. Biophys. Res. Commun., 348, 428-436.
[Fanni 2005] Fanni, D.; Pilloni, L.; Orru, S.; Coni, P.; Liguori, C.; Serra, S.; Lai, M.L.; Uccheddu, A.; Contu, L.; Van Eyken, P.; Faa, G. Expression of ATP7B in normal human liver (2005), Eur. J. Histochem., 49, 371-378.
[Cater 2006] Cater, M.A.; La Fontaine, S.; Shield, K.; Deal, Y.; Mercer, J.F. ATP7B mediates vesicular sequestration of copper: insight into biliary copper excretion (2006), Gastroenterology, 130, 493-506.
[Krajacic 2006] Krajacic, P.; Qian, Y.; Hahn, P.; Dentchev, T.; Lukinova, N.; Dunaief, J.L. Retinal localization and copper-dependent relocalization of the Wilson and Menkes disease proteins (2006), Invest. Ophthalmol. Vis. Sci., 47, 3129-3134.
[Ravia 2005] Ravia, J.J.; Stephen, R.M.; Ghishan, F.K.; Collins, J.F. Menkes copper ATPase (Atp7a) is a novel metal-responsive gene in rat duodenum, and immunoreactive protein is present on brush-border and basolateral membrane domains (2005), J. Biol. Chem., 280, 36221-36227.
[Lim 2006b] Lim, C.M.; Cater, M.A.; Mercer, J.F.; La Fontaine, S. Copper-dependent interaction of dynactin subunit p62 with the N terminus of ATP7B but not ATP7A (2006), J. Biol. Chem., 281, 14006-14014.
[Hardman 2004] Hardman, B.; Manuelpillai, U.; Wallace, E.M.; van de Waasenburg, S.; Cater, M.; Mercer, J.F.; Ackland, M.L. Expression and localization of menkes and Wilson copper transporting ATPases in human placenta (2004), Placenta, 25, 512-517.
[Lutsenko 2007] Lutsenko, S.; LeShane, E.S.; Shinde, U. Biochemical basis of regulation of human copper-transporting ATPases (2007), Arch. Biochem. Biophys., 463, 134-148.
[Lutsenko 2008] Lutsenko, S.; Gupta, A.; Burkhead, J.L.; Zuzel, V. Cellular multitasking: The dual role of human Cu-ATPases in cofactor delivery and intracellular copper balance (2008), Arch. Biochem. Biophys., 476, 22-32.
[Hardman 2007] Hardman, B.; Michalczyk, A.; Greenough, M.; Camakaris, J.; Mercer, J.F.; Ackland, M.L. Hormonal regulation of the Menkes and Wilson copper-transporting ATPases in human placental Jeg-3 cells (2007), Biochem. J., 402, 241-250.
[Loerinczi 2008] Loerinczi, E.; Tsivkovskii, R.; Haase, W.; Bamberg, E.; Lutsenko, S.; Friedrich, T. Delivery of the Cu-transporting ATPase ATP7B to the plasma membrane in Xenopus oocytes (2008), Biochim. Biophys. Acta, 1778, 896-906.
[Bartee 2007] Bartee, M.Y.; Lutsenko, S. Hepatic copper-transporting ATPase ATP7B: function and inactivation at the molecular and cellular level (2007), Biometals, 20, 627-637.
[Kuo 2007] Kuo, M.T.; Chen, H.H.; Song, I.S.; Savaraj, N.; Ishikawa, T. The roles of copper transporters in cisplatin resistance (2007), Cancer Metastasis Rev., 26, 71-83.
[Owatari 2007] Owatari, S.; Akune, S.; Komatsu, M.; Ikeda, R.; Firth, S.D.; Che, X.F.; Yamamoto, M.; Tsujikawa, K.; Kitazono, M.; Ishizawa, T.; Takeuchi, T.; Aikou, T.; Mercer, J.F.; Akiyama, S.; Furukawa, T. Copper-transporting P-type ATPase, ATP7A, confers multidrug resistance and its expression is related to resistance to SN-38 in clinical colon cancer (2007), Cancer Res., 67, 4860-4868.
[Hernandez 2008] Hernandez, S.; Tsuchiya, Y.; Garcia-Ruiz, J.P.; Lalioti, V.; Nielsen, S.; Cassio, D.; Sandoval, I.V. ATP7B copper-regulated traffic and association with the tight junctions: copper excretion into the bile (2008), Gastroenterology, 134, 1215-1223.
[Hsi 2008] Hsi, G.; Cullen, L.M.; Macintyre, G.; Chen, M.M.; Glerum, D.M.; Cox, D.W. Sequence variation in the ATP-binding domain of the Wilson disease transporter, ATP7B, affects copper transport in a yeast model system (2008), Hum. Mutat., 29, 491-501.
[de Bie 2007] de Bie, P.; Muller, P.; Wijmenga, C.; Klomp, L.W. Molecular pathogenesis of Wilson and Menkes disease: correlation of mutations with molecular defects and disease phenotypes (2007), J. Med. Genet., 44, 673-688.
[Safaei 2008] Safaei, R.; Otani, S.; Larson, B.J.; Rasmussen, M.L.; Howell, S.B. Transport of cisplatin by the copper efflux transporter ATP7B (2008), Mol. Pharmacol., 73, 461-468.
[Braiterman 2009] Braiterman, L.; Nyasae, L.; Guo, Y.; Bustos, R.; Lutsenko, S.; Hubbard, A. Apical targeting and Golgi retention signals reside within a 9-amino acid sequence in the copper-ATPase, ATP7B (2009), Am. J. Physiol. Gastrointest. Liver Physiol., 296, G433-G444.
[Veldhuis 2009a] Veldhuis, N.A.; Gaeth, A.P.; Pearson, R.B.; Gabriel, K.; Camakaris, J. The multi-layered regulation of copper translocating P-type ATPases (2009), Biometals, 22, 177-190.
[Ahmed 2009] Ahmed, Z.; Deyama, Y.; Yoshimura, Y.; Suzuki, K. Cisplatin sensitivity of oral squamous carcinoma cells is regulated by Na+,K+-ATPase activity rather than copper-transporting P-type ATPases, ATP7A and ATP7B (2009), Cancer Chemother. Pharmacol., 63, 643-650.
[Leonhardt 2009] Leonhardt, K.; Gebhardt, R.; Moessner, J.; Lutsenko, S.; Huster, D. Functional interactions of Cu-ATPase ATP7B with cisplatin and the role of ATP7B in the resistance of cells to the drug (2009), J. Biol. Chem., 284, 7793-7802.
[Ke 2008] Ke, B.X.; Llanos, R.M.; Mercer, J.F. ATP7A transgenic and nontransgenic mice are resistant to high copper exposure (2008), J. Nutr., 138, 693-697.
[Zhang 2009] Zhang, Y.; Li, M.; Yao, Q.; Chen, C. Roles and mechanisms of copper transporting ATPases in cancer pathogenesis (2009), Med. Sci. Monit., 15, RA1-RA5.
[Barnes 2009] Barnes, N.; Bartee, M.Y.; Braiterman, L.; Gupta, A.; Ustiyan, V.; Zuzel, V.; Kaplan, J.H.; Hubbard, A.L.; Lutsenko, S. Cell-specific trafficking suggests a new role for renal ATP7B in the intracellular copper storage (2009), Traffic, 10, 767-779.
[Kennerson 2010] Kennerson, M.L.; Nicholson, G.A.; Kaler, S.G.; Kowalski, B.; Mercer, J.F.; Tang, J.; Llanos, R.M.; Chu, S.; Takata, R.I.; Speck-Martins, C.E.; Baets, J.; Almeida-Souza, L.; Fischer, D.; Timmerman, V.; Taylor, P.E.; Scherer, S.S.; Ferguson, T.A.; Bird, T.D.; De Jonghe, P.; Feely, S.M.; Shy, M.E.; Garbern, J.Y. Missense mutations in the copper transporter gene ATP7A cause X-linked distal hereditary motor neuropathy (2010), Am. J. Hum. Genet., 86, 343-352.
[Collins 2009] Collins, J.F.; Hua, P.; Lu, Y.; Ranganathan, P.N. Alternative splicing of the Menkes copper Atpase (Atp7a) transcript in the rat intestinal epithelium (2009), Am. J. Physiol. Gastrointest. Liver Physiol., 297, G695-G707.
[Sauer 2010] Sauer, V.; Siaj, R.; Todorov, T.; Zibert, A.; Schmidt, H.H. Overexpressed ATP7B protects mesenchymal stem cells from toxic copper (2010), Biochem. Biophys. Res. Commun., 395, 307-311.
[Banci 2009] Banci, L.; Bertini, I.; Cantini, F.; Migliardi, M.; Natile, G.; Nushi, F.; Rosato, A. Solution structures of the actuator domain of ATP7A and ATP7B, the Menkes and Wilson disease proteins (2009), Biochemistry, 48, 7849-7855.
[Luoma 2010] Luoma, L.M.; Deeb, T.M.; Macintyre, G.; Cox, D.W. Functional analysis of mutations in the ATP loop of the Wilson disease copper transporter, ATP7B (2010), Hum. Mutat., 31, 569-577.
[Veldhuis 2009b] Veldhuis, N.A.; Valova, V.A.; Gaeth, A.P.; Palstra, N.; Hannan, K.M.; Michell, B.J.; Kelly, L.E.; Jennings, I.; Kemp, B.E.; Pearson, R.B.; Robinson, P.J.; Camakaris, J. Phosphorylation regulates copper-responsive trafficking of the Menkes copper transporting P-type ATPase (2009), Int. J. Biochem. Cell Biol., 41, 2403-2412.
[La Fontaine 2010] La Fontaine, S.; Ackland, M.L.; Mercer, J.F. Mammalian copper-transporting P-type ATPases, ATP7A and ATP7B: emerging roles (2010), Int. J. Biochem. Cell Biol., 42, 206-209.
[Pilankatta 2009] Pilankatta, R.; Lewis, D.; Adams, C.M.; Inesi, G. High yield heterologous expression of wild-type and mutant Cu+-ATPase (ATP7B, Wilson disease protein) for functional characterization of catalytic activity and serine residues undergoing copper-dependent phosphorylation (2009), J. Biol. Chem., 284, 21307-21316.
[LeShane 2010] LeShane, E.S.; Shinde, U.; Walker, J.M.; Barry, A.N.; Blackburn, N.J.; Ralle, M.; Lutsenko, S. Interactions between copper-binding sites determine the redox status and conformation of the regulatory N-terminal domain of ATP7B (2010), J. Biol. Chem., 285, 6327-6336.
[Braiterman 2011] Braiterman, L.; Nyasae, L.; Leves, F.; Hubbard, A.L. Critical roles for the COOH terminus of the Cu-ATPase ATP7B in protein stability, trans-Golgi network retention, copper sensing, and retrograde trafficking (2011), Am. J. Physiol. Gastrointest. Liver Physiol., 301, G69-G81.
[Dmitriev 2011] Dmitriev, O.Y.; Bhattacharjee, A.; Nokhrin, S.; Uhlemann, E.M.; Lutsenko, S. Difference in stability of the N-domain underlies distinct intracellular properties of the E1064A and H1069Q mutants of copper-transporting ATPase ATP7B (2011), J. Biol. Chem., 286, 16355-16362.
[Barry 2011] Barry, A.N.; Otoikhian, A.; Bhatt, S.; Shinde, U.; Tsivkovskii, R.; Blackburn, N.J.; Lutsenko, S. The lumenal loop Met672-Pro707 of copper-transporting ATPase ATP7A binds metals and facilitates copper release from the intramembrane sites (2011), J. Biol. Chem., 286, 26585-26594.